Type: protein
Organism: Homo sapiens

Targets:
- [this protein] down-regulates WWTR1 by binding. PMID 21808241
- [this protein] down-regulates YAP1 by binding. PMID 23829894
- [this protein] down-regulates the activity of ARVCF by relocalization. PMID 15456900

Regulator: TJP2
Identifier: Q9UDY2
Protein name: Tight junction protein 2